Complement Cascade

Organism: Gallus gallus
Source: Reactome R-GGA-2132285; GO: complement activation (GO:0006956)

Parent pathway: Innate Immune System
Child pathways:
- Formation of membrane attack complex (MAC)
- Creation of classical C3 convertase
- Anaphylatoxins initiate inflammatory responses
- Creation of alternative pathway C3 convertase
- Regulation of complement cascades

The complement system is the first line of defense against invading microbes. It consists of a large number of distinct proteins, which circulate in the blood stream in functionally inactive states. When activated, complement components assemble on the surface of a target cell. The activation of one component induces its proteolytic function that acts on the next component in the cascade, cleaving it into biologically active fragments. In mammals, the complement system is activated via three distinct pathways: the classical, lectin and alternative pathways. All three pathways merge at the proteolytic cleavage of component C3 to form the key molecule C3b. The activation of the complement system leads to four principal outcomes: (1) opsonization of target cells to enhance phagocytosis (2) lysis of target cells via an assembly of the membrane attack complex (MAC) on the pathogen surface (3) production of anaphylatoxins that are involved in the host inflammatory response (4) clearance of antibody-antigen complexes.
Avian species (chicken, turkey and duck) have been reported to induce functional complement pathways in response to immunization with sheep red blood cells (SRBC) [Ellis MG et al 1989; Koppenheffer TL et al 1999; Baelmans R et al 2005]. Complement activation in chicken was also shown to mediate host response against bacterial and viral infections [Skeeles JK et al 1979a, b; Ohta H et al 1983; Laursen SB and Nielsen OL 2000]. Immune competence of the distinct chicken ecotypes was assessed by measuring complement hemolytic activity after immunization with SRBC [Baelmans R et al 2004; Baelmans R et al 2005]. Both classical Ca2+ dependent complement pathway (CPW) and alternative calcium-independent complement pathway (APW), as well as total Ig (IgG and IgM antibody) responses were detected. However, the type and magnitude of immune response varied for individual chickens even within the same ecotype.
Analysis of genome data revealed that mammals and aves seem to share practically the same set of complement genes [Nonaka M and Kimura A 2006]. Indeed, most of the components of the classical and alternative complement pathways have been found in the chicken genome. However, an absence of some components such as chicken C9, factor D, properdin, MASP-1 has been also reported [Barta O and Hubbert NL 1978; Lynch et al 2005; Koch C 1986; Mikrou A and Zarkadis IK. 2010]. In this project we assume that antimicrobial functions of chicken complement are similar to those of human, although the mechanism of the chicken complement activation remains to be clarified.
This Reactome module refers to the larger complement fragments as "b" and the smaller "a", based on the nomenclature of the complement proteins .
Evidence (PubMed): 15814730, 697137, 6315584, 15747855, 16147546, 15643809, 2666975, 10717281, 16896831, 20720586, 226056, 3646826, 20067805, 226048

Steps, following the curated links (steps without a link are placed after those that make their inputs):

1. Cleavage of C3 by surface-bound C3 convertases
In mammals, three pathways of complement activation - alternative, classical and lectin - merge at the key event in complement activation, the cleavage of complement C3 to C3b and C3a. Proteolytic cleavage of C3 is mediated by surface-bound C3 convertase. A single molecule of C3 convertase can enzymatically cleave hundreds of molecules of C3. The smaller fragment, anaphylatoxin C3a, initiates local inflammatory responses while the larger cleavage product C3b binds covalently to the target surface for opsonization. Opsonized particles are recognized by receptors on macrophages, and upon attachment are cleared by phagocytosis. In addition, C3b can bind C3 convertases to produce C5 convertases, C4b:C2a:C3b or C3b:C3b:Bb, which cleave C5 into C5a and C5b. C5b is an active fragment which initiates membrane attack complex (MAC) formation (Janeway CA et al. 2001).
Chicken complement factor C3 has been isolated, mapped and characterized (Laursen I & Koch C 1989; Mavrodis M et al. 1995). Chicken C3 consists of 1652 amino acids and has 54% identity with its human and mouse counterparts. Like its mammalian orthologs, chicken C3 has a two-chain structure with an alpha chain (11kDa) and a beta-chain (70kDa). Upon complement activation chicken C3 is cleaved into fragments that resemble mammalian C3a and C3b (Laursen I & Koch C 1989).
Inputs: complement factor C3
Outputs: C3b fragment + C3a(644-740)
Takes place in: extracellular region
Catalyst: C3 convertases [plasma membrane], serine-type endopeptidase activity (EC 3.4.21.-)
Negative regulators: CREM:C3b/C4b [plasma membrane] | CREG:C3 convertases [plasma membrane]
Where:
  complement factor C3 = complex of Complement C3 beta chain, Complement C3 alpha chain
  Complement C3 alpha chain: with S-(L-isoglutamyl)-L-cysteine at 1002
  C3b fragment = complex of Complement C3b fragment alpha chain, Complement C3 beta chain
  C3 convertases = any of C4b:factor Bb, C3b:Bb, C3b:C3b:Bb, C4b:factor B:C3b
  C4b:factor Bb = complex of cell surface bound C4b, factor Bb (Unknown)
  cell surface bound C4b = complex of C4b, Cell-surface carbohydrates
  C4b = any of C4-1 derived C4b, C4-2 derived C4b
  C3b:Bb = complex of factor Bb (Unknown), cell surface bound C3b
  cell surface bound C3b = complex of C3b fragment, Cell-surface carbohydrates
  C3b:C3b:Bb = complex of C3b:Bb, C3b fragment
  C4b:factor B:C3b = complex of C4b:factor Bb, C3b fragment
  CREM:C3b/C4b = complex of CREMP, C3b/C4b
  C3b/C4b = any of cell surface bound C3b, cell surface bound C4b
  CREG:C3 convertases = any of CREG:C3b:Bb, CREG:C4b:factor Bb
  CREG:C3b:Bb = complex of C3b:Bb, CREG
  CREG:C4b:factor Bb = complex of C4b:factor Bb, CREG
Evidence (PubMed): 2587932, 7532662
Follows, from another pathway: Cleavage of factor B to form classical C3 convertase (in Creation of classical C3 convertase); Fluid-phase proteolytic cleavage of factor B (in Formation of fluid-phase convertase C3); Cleavage of surface-bound factor B (in Formation of membrane-bound convertase C3)
Leads to: step 5, step 3, step 2
Leads on, in another pathway, to: C3a anaphylatoxin binds C3a receptor (in Anaphylatoxins initiate inflammatory responses); Complement factor H binds to surface-bound C3b (in Regulation of complement cascades); C3b fragment binds to the target cell surface (in Formation of membrane-bound convertase C3)

2. Formation of alternate C5 convertase
In mammals, C3b binds covalently to a specific site on the C3b subunit of the C3 convertase resulting in the formation of the complexes C3b:C3b:Bb, which function as an alternative C5 convertase. Here we assume that a similar mechanism exists in Gallus.
Inputs: C3b:Bb [plasma membrane] + C3b fragment [extracellular region]
Outputs: C3b:C3b:Bb [plasma membrane]
Evidence (PubMed): 12878586
Follows, from another pathway: Cleavage of surface-bound factor B (in Formation of membrane-bound convertase C3)
Leads to: step 4

3. Formation of classical C5 convertase
In mammals, C3b binds covalently to a specific site on the C4b subunit of the C3 convertase resulting in the formation of the complex C4b:C2a:C3b, which functions as a C5 convertase. Here we assume that avian C5 convertase is formed in a similar way. A homologue for C2 was not found in chickens and factor B seemed to participate in both classical and alternative pathways of complement activation (Barta O & Hubbert NL 1978; Kjalke M. et al. 1993). It was assumed that the role of C2 may be fulfilled by the chicken factor B-like protease, an evolutionary remnant of a common C2/factor B ancestor (Kjalke M. et al. 1993).
Inputs: C4b:factor Bb [plasma membrane] + C3b fragment [extracellular region]
Outputs: C4b:factor B:C3b [plasma membrane]
Evidence (PubMed): 697137, 8409391, 12878586
Follows, from another pathway: Cleavage of factor B to form classical C3 convertase (in Creation of classical C3 convertase)
Leads to: step 4

4. Cleavage of C5 by C5 convertases
C5 convertases are serine proteases that cleave complement C5 resulting in the formation of two biologically active fragments, C5a and C5b. Both fragments play vital roles in killing microorganisms. The smaller fragment C5a, which is a potent chemotactic agent and anaphylatoxin, mediates inflammatory responses. The larger fragment C5b initiates the formation of the membrane attack complex (MAC) which results in the lysis of the target cell.
Inputs: complement factor C5
Outputs: C5a + complement C5b fragment
Takes place in: extracellular region
Catalyst: C5 convertases [plasma membrane], serine-type endopeptidase activity (EC 3.4.21.-)
Where:
  complement factor C5 = complex of complement C5 beta chain, complement C5 alpha chain
  complement C5b fragment = complex of complement C5 beta chain, C5b fragment alpha chain
  C5 convertases = any of C3b:C3b:Bb, C4b:factor B:C3b
Evidence (PubMed): 16896831, 12878586
Leads on, in another pathway, to: Formation of C5b:C6 (in Formation of membrane attack complex (MAC)); C5a anaphylatoxin binds C5a receptor (in Anaphylatoxins initiate inflammatory responses)

5. Opsonization with C3b or C4b
C4b and C3b are opsonins, which are able to bind covalently to glycoproteins on the target cell surface. Opsonization by C3b or C4b leads to engagement of complement receptors (CR1, CR3 or Cr4) on acceptor phagocytic cells, thus targeting foreign particles for phagocytosis [Bohnsack JF et al 1985].
C3b and C4b have been reported to facilitate a clearance of immune complexes (IC) which begins with covalent attachment of C3b or C4b to IC. C3b/C4b-coated immune complexes are loaded on erythrocytes via C1R and are transferred to phagocytes in the liver and spleen [Hakansson L et al 1982; Taylor RP et al 1991; Pascual M and Schifferli JA 1992; Emlen W et al 1992].
Inputs: C3b/C4b [extracellular region] + Cell-surface carbohydrates [plasma membrane]
Outputs: C3b/C4b [plasma membrane]
Evidence (PubMed): 1473961, 1385769, 1833104, 3161946, 6981589

6. Cleavage of C3 by fluid-phase C3i:factor B
In mammals, three pathways of complement activation - alternative, classical and lectin - merge at the key event in complement activation, cleavage of complement C3 to C3b and C3a. The proteolytic cleavage of C3 is mediated by fluid-phase C3 convertase. A single molecule of C3 convertase can enzymatically cleave hundreds of molecules of C3. The smaller fragment, anaphylatoxin C3a, initiates local inflammatory responses while the larger cleavage product C3b binds covalently to the target surface for opsonization. Opsonized surfaces are recognized by receptors on macrophages, and upon attachment are cleared by phagocytosis. In addition, C3b can bind to C3 convertases to produce C5 convertases, C4b:C2a:C3b or C3b:C3b:Bb, which cleave C5 into C5a and C5b. C5b is an active fragment which initiates the membrane attack complex (MAC) formation (Janeway CA et al 2001).
Chicken complement factor C3 has been isolated, mapped and characterized [Laursen I and Koch C 1989; Mavrodis M et al 1995]. Chicken C3 consists of 1652 amino acids and shares 54% identity with its human and mouse counterparts. Like its mammalian orthologs chicken C3 has a two-chain structure with an alpha chain (11kDa) and a beta-chain (70kDa). Upon complement activation chicken C3 is cleaved into fragments that resemble mammalian C3a and C3b [Laursen I and Koch C 1989].
Inputs: complement factor C3
Outputs: C3b fragment + C3a(644-740)
Takes place in: extracellular region
Catalyst: C3i:factor Bb, serine-type endopeptidase activity (EC 3.4.21.-)
Where:
  C3i:factor Bb = complex of C3i, factor Bb (Unknown)
  C3i = complex of Complement C3 beta chain, thioester-hydrolyzed complement C3 alpha chain
  thioester-hydrolyzed complement C3 alpha chain: with deamidated L-glutamine at 1005
Evidence (PubMed): 2587932, 7532662
Follows, from another pathway: Cleavage of factor B to form classical C3 convertase (in Creation of classical C3 convertase); Fluid-phase proteolytic cleavage of factor B (in Formation of fluid-phase convertase C3); Cleavage of surface-bound factor B (in Formation of membrane-bound convertase C3)
Leads on, in another pathway, to: C3a anaphylatoxin binds C3a receptor (in Anaphylatoxins initiate inflammatory responses); Complement factor H binds to C3b (in Regulation of complement cascades); C3b fragment binds to the target cell surface (in Formation of membrane-bound convertase C3)

Members (sub-pathways included) (26): C1QA, C1QB, C1QC, C1R, C3, C4, C4-2, C5, C6, C7, C8A, C8B, C8G, CFH, CFI, CREG, Cremp, IGJ, MASP1, MASP2, MBL, RCJMB04_11h6, RCJMB04_24k17, Unknown, VH1, VTN